Category: Tongue
Organism: Homo sapiens
Source: UniProt tissue, tissue

Members (54):
AIFM3, ALDH7A1, B3GNT8, CDH11, DDX60, DEFB103B, DEFB4A, DHRS9, DSC1, DSG3, GPRC6A, IGF2, IL20, KLHL4, KRT2, KRT25, KRT26, KRT40, KRT80, KRTDAP, LCE1A, LCE1B, LCE1C, LCE1D, LCE1E, LCE1F, LCE2A, LCE2B, LCE2C, LCE2D, LCE3A, LCE3B, LCE3C, LCE3D, LCE3E, LCE4A, LCE5A, MTDH, NCCRP1, ODF2L, OFD1, OR10A4, OR10A5, OR5P2, OR5P3, OR8B8, OR8D1, OR8D2, RNF135, S100A7
SPRR1B, SPRR2B, TAS2R14, USH2A